NFKBIL1 (Homo sapiens): relations recorded in Comparative Toxicogenomics Database

NFKBIL1 is affected by (S)-naringenin [PMID 27838343]; FR900359 [PMID 37730182]; N(alpha)-methyl-L-tryptophan [PMID 31054353]; Zinc deficiency [PMID 16979875]; acrolein [PMID 32699268]; alpha-pinene [PMID 32699268]; aristolochic acid A [PMID 33212167]; caffeine [PMID 35688186]; cisplatin [PMID 27594783]; cyclosporin A [PMID 25562108]; methyl methanesulfonate [PMID 23649840]; niclosamide [PMID 36318118]; ozone [PMID 32699268]; paracetamol [PMID 22230336, 33387578]; phorbol 13-acetate 12-myristate [PMID 16979875]; sunitinib [PMID 31533062]; valproic acid [PMID 25979313]; volatile organic compound [PMID 32699268].